# 11beta-Hydroxysteroid
KEGG compound C01058

Reactions
2 Reduced adrenal ferredoxin + Steroid + Oxygen + 2 H+ <=> 11beta-Hydroxysteroid + 2 Oxidized adrenal ferredoxin + H2O (R02726, EC 1.14.15.4)
11beta-Hydroxysteroid + NADP+ <=> 11-Oxosteroid + NADPH + H+ (R03203, EC 1.1.1.146)

Comment
Generic compound in reaction hierarchy

Cross-references
PubChem: 4297
ChEBI: 35346
